Il1rl2 mouse PMID:32345660
GO-CAM causal activity model. Organism: Mus musculus.
Gene products: Il1rl2

Activities in causal order:
1. activity of Il1rl2 [PMID 32345660]
   is causally upstream of or within step 2 (inflammatory response) [PMID 32345660]

2. inflammatory response
   occurs in: ear [PMID 32345660]

3. activity of Il1rl2 [PMID 32345660]
   is causally upstream of or within step 4 (interleukin-17 production) [PMID 32345660]

4. interleukin-17 production
   occurs in: keratinocyte [PMID 32345660]

5. activity of Il1rl2 [PMID 32345660]
   is causally upstream of or within step 6 (interleukin-22 production) [PMID 32345660]

6. interleukin-22 production
   occurs in: keratinocyte [PMID 32345660]

7. activity of Il1rl2 [PMID 32345660]
   is causally upstream of or within step 8 (interleukin-23 production) [PMID 32345660]

8. interleukin-23 production
   occurs in: keratinocyte [PMID 32345660]

9. activity of Il1rl2 [PMID 32345660]
   is causally upstream of or within step 10 (cytokine-mediated signaling pathway) [PMID 32345660]

10. cytokine-mediated signaling pathway
   occurs in: keratinocyte [PMID 32345660]